Vps36 (MGI:MGI:1917410)
GO-CAM causal activity model. Organism: Mus musculus.

Annotated activities:
- Vps36 acts causally upstream of or within endosomal transport [curator inference: PMID 15755741]
- Vps36 has ubiquitin binding [direct assay: PMID 15755741]
Other statements:
- Vps36 (located in late endosome) [direct assay: PMID 15755741]
- Vps36 (located in lysosome) [direct assay: PMID 15755741]